Candidate Homo sapiens genes, from OCR of the figure and alias matching: MGAT1, CANX, CALR, MGAT2, GALT, MNS1

Caption: Representation of the secretory pathway followed by the N-glycoproteins. The biosynthesis of the N-glycans is initiated on the cytosolic face of the ER. The resulting Man5GlcNAc-PP-Dol precursor is then flipped onto the luminal side ER lumen where further maturation of the sugar precursor occurs (Glc3Man9GlcNAc-PP-Dol). At this point the N-glycan structure is transferred to the nascent polypeptide. After removal of three Glc residues the N-glycoproteins enter the calnexin-calreticulin cycle (CNX/CRT; Hebert et al., ). The alternate action of glucosidase II and UDP-glucose:glycoprotein glucosyltransferase drives the glycoprotein through this cycle until it is correctly folded and exported from the ER to the GA. Misfolded proteins are directed from the ER to the cytosol by the ER-associated degradation (ERAD) machinery for proteasomal hydrolysis (Hebert et al., ; Crofts et al., ; Helenius and Aebi, ; Jin et al., ; Lederkremer, ). Glucosyl transferase and glucosidases implicated the in the sugar trimming in the ER and identified in plants so far, are enlisted in Table . Subsequent modifications of the N-glycans occur in the GA and potentially in other cellular compartments, such as the chloroplast and vacuole (based on a model presented in Gomord et al. (). The first indirect insights into the location and orientation of plant glycosyltransferases were provided by immunolocalization of the enzyme products (Laine et al., ; Fitchette et al., , ). Such studies indicated that β-1,2-xylose is added to plant N-glycans mainly in the medial Golgi while the α-1,3-fucosylation occurs predominantly in the trans-Golgi (Fitchette et al., ).
Paper: The Secreted Plant N-Glycoproteome and Associated Secretory Pathways. Eliel Ruiz-May, et al. Front Plant Sci. 2012;3:117. PMC3368311, F1
Pathway figure: Representation of the secretory pathway followed by the N-glycoproteins
